Recognition of viral pathogens by PRRs and immune evasion mechanisms in pigs and poultry
Pattern recognition receptors and their roles in antiviral innate immunity in livestock. Shujing Liu, et al. Front Immunol. 2026 Jan 28;16(NA). PMC12891095, F1

Recognition of viral pathogens by PRRs and immune evasion mechanisms in pigs and poultry. This figure summarizes how major livestock viruses are recognized by distinct PRRs and how they subvert host innate immunity. TLRs, RLRs, and the cGAS-STING pathway detect viral nucleic acids in different cellular compartments. Endosomal TLR3 and TLR7 respond to viral RNA, cytosolic RIG-I and MDA5 recognize RNA species generated during viral replication, while the cGAS-STING axis detects viral DNA. Representative viruses, including PRRSV, AIV, NDV, and ASFV, activate these pathways but also encode viral proteins (e.g., PRRSV nsp1α/β, nsp2, nsp5; AIV NS1; NDV V; ASFV MGF360 and MGF505) that interfere with key signaling molecules such as MAVS, TBK1, and IRF3. These immune evasion strategies ultimately impair IFN-β production and help viruses escape host antiviral responses. Created with BioRender.com. TLR3, TLR7, and TLR9 are primarily localized to endosomal compartments, whereas RIG-I and MDA5 function as cytosolic RNA sensors. The cGAS-STING pathway is initiated in the cytosol and endoplasmic reticulum, respectively. Representative viruses, including porcine reproductive and PRRSV, AIV, NDV, and ASFV, activate these innate immune pathways but also encode specialized immune evasion proteins. For example, PRRSV nsp1α and nsp1β suppress type I interferon production through distinct mechanisms, with nsp1α promoting CBP degradation and nsp1β inhibiting IRF3 activation and nuclear translocation; nsp2 and nsp5 further antagonize interferon signaling. AIV NS1 blocks viral RNA sensing and host gene expression, NDV V protein targets MDA5-dependent signaling, and ASFV MGF360 and MGF505 family members inhibit interferon induction by disrupting key components of the cGAS-STING and IRF3 pathways

Automatic matches of the figure's words to Homo sapiens gene names (unchecked): MAVS, IRF3, TBK1
